Creatinine
Gallus gallus, Comparative Toxicogenomics Database, MeSH D003404

Effects on cell and tissue processes:
- Acetylcysteine inhibits the reaction [[decamethrin affects creatinine metabolic process] which results in increased abundance of Creatinine], in Serum (PMID 35055458)
- [decamethrin affects creatinine metabolic process] which results in increased abundance of Creatinine, in Serum (PMID 35055458)
- [Thiram affects creatinine metabolic process] which results in decreased abundance of Creatinine, in Heart (PMID 36288636)
